HNRNPA2B1: innate immunity interactions
Curated in InnateDB. Organism: Homo sapiens.

ADRB2 physically associates with HNRNPA2B1 (physical association). coimmunoprecipitation, epithelial cell, embryonic kidney cell line, PMID 23798571
EEB physically associates with HNRNPA2B1 (physical association). anti bait coimmunoprecipitation, epithelial cell, prostate gland, PMID 24457600
KIR2DL4 forms a complex with PRKDC, KRT2, HNRNPA2B1, and KRT1 (complex assembly; KIR2DL4 DNA). tandem affinity purification, epithelial cell, embryonic kidney cell line, PMID 20179272